Organism: Schizosaccharomyces pombe 972h-

Components:
atf1 (Transcription factor atf1, UniProt P52890)
pcr1 (Transcription factor pcr1, UniProt Q09926)

Evidence: biological system reconstruction evidence based on inference from background scientific knowledge used in manual assertion (ECO:0005547)
References: PMID 9391101, PMID 28645196

Complex: bZIP transcription factor complex, atf1-pcr1
Complex Portal accession: CPX-26604
Also called: mts1-mts2 transcription factor complex; gad7-pcr1 transcription factor complex

Transcription factor complex which activates the expression of stress response genes.

Properties: Dimerization is mediated by the basic leucine-zipper (bZIP) 60-80 amino acid domain, consisting of a highly conserved DNA binding basic region and a more diversified leucine zipper dimerization region. The latter domain adopts an alpha helical structure where leucine, or leucine-like, side chains line up on the same side of the helix and interact with the alpha helix of the leucine zipper of the other family member to enable dimer formation.

Gene Ontology: atf1-pcr1 complex (GO:1990243); DNA-binding transcription factor activity, RNA polymerase II-specific (GO:0000981); regulation of transcription by RNA polymerase II (GO:0006357); RNA polymerase II transcription regulatory region sequence-specific DNA binding (GO:0000977)